One subsystem of iAM_Pv461, a genome-scale metabolic model of Plasmodium vivax Sal-1: 9 reactions.
The model file names no subsystems; reactions are grouped by the subsystem or pathway that their identifiers have in BiGG, VMH, KEGG or MetaCyc, so a group may be only a fragment of its pathway.

Boundary reactions, lysosome, leaves the system: Hemozoin.

Boundary reactions, cytosol, leaves the system: Glycolaldehyde; 5-Methylthio-5-deoxy-D-ribose 1-phosphate; L-Homocysteine; L Saccharopine; Phosphatidylinositol 3,4,5-trisphosphate(plasmodium,C16:0,C18:1); 1D myo Inositol 1 3 4 5 6 pentakisphosphate; Phosphatidylinositol 3,4,5-trisphosphate(plasmodium,C18:0,C18:1); 5-Oxopentanoate.

Subsystem: Intracellular demand